Regulation of cellular tension and adhesion by autophagy
Autophagy in adhesion and migration. Candia M. Kenific, et al. J Cell Sci. 2016 Oct 15;129(20):3685-3693. PMC5087656, F4

Regulation of cellular tension and adhesion by autophagy. (A) Contraction of actin stress fibers, which is mediated by myosin II, imposes tension on focal adhesions and contributes to their maturation. Binding of the head domains of myosin II to actin cross-links actin stress fibers. Phosphorylation of the myosin light chain leads to conformational changes in myosin II, which result in contraction as actin filaments slide past each other in opposite directions, thereby exerting tensional forces on focal adhesions. Phosphorylation of myosin light chain is regulated by RhoA GTPase. GTP-bound RhoA activates Rho-associated protein kinase (ROCK, of which there are two isoforms), which directly phosphorylates myosin light chain. Ubiquitylation (Ub) of active RhoA targets it for p62-mediated autophagic degradation; degradation of RhoA by autophagy might, therefore, lead to loss of tension and disassembly of focal adhesions. (B) Filamin A supports focal adhesion formation by mediating the linkage of focal adhesions to actin. In response to tension-induced conformational changes of filamin A, BAG3, a co-chaperone of the chaperone-assisted selective autophagy (CASA) pathway, recruits an E3-ligase-containing complex to filamin A; this results in ubiquitylation of filamin A and binding of p62 for targeting of filamin A for autophagic degradation. Autophagy-dependent filamin A degradation might destabilize focal adhesions. (C) During cell migration, integrins are endocytosed and recycled back to the plasma membrane through either early endosomes, late endosomes or lysosomes, or are degraded at the lysosome. Autophagy has also been proposed to specifically direct trafficking of integrins to the lysosome for their degradation in order to influence cell motility. AP, autophagosome.

Candidate Homo sapiens genes, from OCR of the figure and alias matching: ACTA1, ACTA2, ACTB, ACTC1, ACTG1, ACTG2, RHOA, MTG1, MYH14, MYO6, MYO10, MYO16, MYO19, MYH1, MYH10, MYH11, MYH13, MYH15, MYH16, MYH2, MYH3, MYH4, MYH6, MYH7, MYH7B, MYH8, MYH9, MYO1A, MYO1B, MYO1C, MYO1D, MYO1E, MYO1F, MYO1G, MYO1H, MYO3A, MYO3B, MYO5A, MYO5B, MYO5C, MYO7A, MYO7B, MYO9A, MYO9B, MYO15A, MYO15B, MYO18A, MYO18B, MYL1, MYL3, MYL4, MYL6, MYL6B, MYL10, MYL12A, MYL12B, MYL2, MYL5, MYL7, MYL9, MYL11, ROCK1, ROCK2, GTF2H1, SQSTM1, KHDRBS1, NUP62, DCTN4, ITGA1, ITGA10, ITGA11, ITGA2, ITGA2B, ITGA3, ITGA4, ITGA5, ITGA6, ITGA7, ITGA8, ITGA9, ITGAD, ITGAE, ITGAL, ITGAM, ITGAV, ITGAX, ITGB1, ITGB2, ITGB3, ITGB4, ITGB5, ITGB6, ITGB7, ITGB8, ITGBL1, BAG3
